Reactions and enzymes of one metabolic pathway
- catechol oxidase (EC 1.10.3.1); laccase (EC 1.10.3.2) [Arabidopsis thaliana LAC10, LAC11, LAC12, LAC13, LAC14, TT10, LAC16, LAC17, LAC1, LAC2, LAC3, IRX12; Bacillus subtilis subsp. subtilis str. 168 cotA]; L-ascorbate peroxidase (EC 1.11.1.11) [Arabidopsis thaliana APX1, APX2, APX3, APX5, APX6, APXS, APXT]; versatile peroxidase (EC 1.11.1.16); tyrosinase (EC 1.14.18.1) [Homo sapiens TYR; Mus musculus Tyr]: 2 catechol + O2 = 2 1,2-benzoquinone + 2 H2O
   note: natural substrates
   ids: KEGG R00058; MetaCyc CATECHOL-OXIDASE-RXN; SABIO-RK 11651,14800; BRENDA BR40548,BS289108
Gene names in square brackets are Swiss-Prot proteins with that EC number.

Pathway: o-diquinones biosynthesis (MetaCyc pathway; reactions matched in BKMS-react)